Increased, OXPHOS leads to Increased, MMP
Key event relationship 3597, AOP-Wiki
Upstream event: Increased, OXPHOS
Downstream event: Increased, MMP

Part of:
- DBDPE-induced DNA strand breaks and LDH activity inhibition leading to population growth rate decline via energy metabolism disrupt and apoptosis (AOP 592)